A pathway curated in 8 organisms.

Members:
- Metapyrocatechase (EC 1.13.11.2), 3 proteins: catechol + O2 = (2Z,4E)-2-hydroxy-6-oxohexa-2,4-dienoate + H(+)
- 2-hydroxymuconate tautomerase (EC 5.3.2.6), 3 proteins: (2Z,4E)-2-hydroxyhexa-2,4-dienedioate = (3E)-2-oxohex-3-enedioate
- Benzene 1,2-dioxygenase subunit alpha (EC 1.14.12.3, 1.14.12.11), 2 proteins: benzene + NADH + O2 + H(+) = cis-1,2-dihydrobenzene-1,2-diol + NAD(+); toluene + NADH + O2 + H(+) = (1S,2R)-3-methylcyclohexa-3,5-diene-1,2-diol + NAD(+)
- Benzene 1,2-dioxygenase subunit beta (EC 1.14.12.3, 1.14.12.11), 2 proteins: benzene + NADH + O2 + H(+) = cis-1,2-dihydrobenzene-1,2-diol + NAD(+); toluene + NADH + O2 + H(+) = (1S,2R)-3-methylcyclohexa-3,5-diene-1,2-diol + NAD(+)
- Toluene 1,2-dioxygenase system ferredoxin--NAD(+) reductase component (EC 1.18.1.3), 2 proteins: 2 reduced [2Fe-2S]-[ferredoxin] + NAD(+) + H(+) = 2 oxidized [2Fe-2S]-[ferredoxin] + NADH
- Toluene 1,2-dioxygenase system ferredoxin subunit, 2 proteins
- Benzoylsuccinyl-CoA thiolase subunit BbsA (EC 2.3.1.310), 2 proteins: (S)-2-benzoylsuccinyl-CoA + CoA = benzoyl-CoA + succinyl-CoA
- Benzoylsuccinyl-CoA thiolase subunit BbsB (EC 2.3.1.310), 2 proteins: (S)-2-benzoylsuccinyl-CoA + CoA = benzoyl-CoA + succinyl-CoA
- 4-hydroxy-2-oxovalerate aldolase (EC 4.1.3.39), 1 protein: (S)-4-hydroxy-2-oxopentanoate = acetaldehyde + pyruvate
- Toluate 1,2-dioxygenase subunit alpha (EC 1.14.12.-), 1 protein
- Toluate 1,2-dioxygenase subunit beta (EC 1.14.12.-), 1 protein
- (2S)-[(R)-hydroxy(phenyl)methyl]succinyl-CoA dehydrogenase subunit BbsC, 1 protein
- (2S)-[(R)-hydroxy(phenyl)methyl]succinyl-CoA dehydrogenase subunit BbsD (EC 1.1.1.429), 1 protein: (2S)-[(R)-hydroxy(phenyl)methyl]succinyl-CoA + NAD(+) = (S)-2-benzoylsuccinyl-CoA + NADH + H(+)
- Succinyl-CoA:(R)-benzylsuccinate CoA-transferase subunit BbsE (EC 2.8.3.15), 1 protein: (R)-2-benzylsuccinate + succinyl-CoA = (R)-2-benzylsuccinyl-CoA + succinate
- Succinyl-CoA:(R)-benzylsuccinate CoA-transferase subunit BbsF (EC 2.8.3.15), 1 protein: (R)-2-benzylsuccinate + succinyl-CoA = (R)-2-benzylsuccinyl-CoA + succinate
- (R)-benzylsuccinyl-CoA dehydrogenase (EC 1.3.8.3), 1 protein: (R)-2-benzylsuccinyl-CoA + oxidized [electron-transfer flavoprotein] + H(+) = (E)-2-benzylidenesuccinyl-CoA + reduced [electron-transfer flavoprotein]
- (E)-benzylidenesuccinyl-CoA hydratase (EC 4.2.1.180), 1 protein: (2S)-[(R)-hydroxy(phenyl)methyl]succinyl-CoA = (E)-2-benzylidenesuccinyl-CoA + H2O
- Benzylsuccinate synthase alpha subunit (EC 4.1.99.11), 1 protein: toluene + fumarate = (R)-2-benzylsuccinate
- Benzylsuccinate synthase beta subunit (EC 4.1.99.11), 1 protein: toluene + fumarate = (R)-2-benzylsuccinate
- Benzylsuccinate synthase gamma subunit (EC 4.1.99.11), 1 protein: toluene + fumarate = (R)-2-benzylsuccinate
- Benzoate 1,2-dioxygenase electron transfer component (EC 1.18.1.3), 1 protein: 2 reduced [2Fe-2S]-[ferredoxin] + NAD(+) + H(+) = 2 oxidized [2Fe-2S]-[ferredoxin] + NADH
- Cis-toluene dihydrodiol dehydrogenase (EC 1.3.1.-), 1 protein: (1S,2R)-3-methylcyclohexa-3,5-diene-1,2-diol + NAD(+) = 3-methylcatechol + NADH + H(+)
- 3-methylcatechol 2,3-dioxygenase (EC 1.13.11.-), 1 protein: 3-methylcatechol + O2 = 2-hydroxy-6-oxo-2,4-heptadienoate + H(+)
- 2-hydroxy-6-oxo-2,4-heptadienoate hydrolase (EC 3.7.1.25), 1 protein: (2Z,4E)-2-hydroxy-6-oxohepta-2,4-dienoate + H2O = (2Z)-2-hydroxypenta-2,4-dienoate + acetate + H(+)
- 4-hydroxy-2-oxovalerate aldolase 1 (EC 4.1.3.39), 1 protein: (S)-4-hydroxy-2-oxopentanoate = acetaldehyde + pyruvate
- TodF product hydratase (EC 4.2.-.-), 1 protein
- Toluene-4-monooxygenase system, hydroxylase component subunit alpha (EC 1.14.13.236), 1 protein: toluene + NADH + O2 + H(+) = 4-methylphenol + NAD(+) + H2O
- Toluene-4-monooxygenase system, hydroxylase component subunit gamma (EC 1.14.13.236), 1 protein: toluene + NADH + O2 + H(+) = 4-methylphenol + NAD(+) + H2O
- Toluene-4-monooxygenase system, ferredoxin component, 1 protein
- Toluene-4-monooxygenase system, effector component, 1 protein
- Toluene-4-monooxygenase system, hydroxylase component subunit beta (EC 1.14.13.236), 1 protein: toluene + NADH + O2 + H(+) = 4-methylphenol + NAD(+) + H2O
- Toluene-4-monooxygenase system, ferredoxin--NAD(+) reductase component (EC 1.18.1.3), 1 protein: 2 reduced [2Fe-2S]-[ferredoxin] + NAD(+) + H(+) = 2 oxidized [2Fe-2S]-[ferredoxin] + NADH
Regulators:
- Benzylsuccinate synthase activating enzyme (EC 1.97.1.-), 1 protein: glycyl-[protein] + reduced [flavodoxin] + S-adenosyl-L-methionine = glycin-2-yl radical-[protein] + semiquinone [flavodoxin] + 5'-deoxyadenosine + L-methionine + H(+)

Pathway: toluene degradation (xenobiotic degradation).
